Organism: Homo sapiens
Source: CollecTRI2
Regulator class: transcription cofactor
Content: signed links from curated resources and from text mining of abstracts (ExTRI2); counts in brackets are statements of an increase or a decrease

Activated targets (1):
- ADA (adenosine deaminase): ExTRI2 (2 up, 0 down); PMID 16754522, 25720338, 26918693, 30192643, 20480728, 10730924, 20590444, 279003 and 4 more

Repressed targets (2):
- RHOA (ras homolog family member A): ExTRI2; PMID 19374769
- RHOC (ras homolog family member C): ExTRI2; PMID 19374769

Targets with no sign in the literature, given a positive sign by the database's default rules (3):
- DPP4 (dipeptidyl peptidase 4): ExTRI2; PMID 30778076
- IL2 (interleukin 2): ExTRI2; PMID 30778076
- TADA2A (transcriptional adaptor 2A): ExTRI2; PMID 16054616

Regulator: TADA1 (transcriptional adaptor 1)
